SlyP, Cytochrome P450 (MITE MITE0000534; uniprot A0A0P4RBM4, genpept USA00038.1)

Cofactors: Heme, Fe
Y-Y biaryl crosslink formation

Reaction 1: biaryl bond formation. SlyP catalyzes biaryl bond formation between Y-Y on MRYAY pentapeptide
  CSCCC(N)C(=O)NC(CCCNC(=N)N)C(=O)NC(Cc1ccc(O)cc1)C(=O)NC(C)C(=O)NC(Cc1ccc(O)cc1)C(=O)O => CSCCC(N)C(=O)NC(CCCNC(=N)N)C(=O)NC1Cc2ccc(O)c(c2)-c2cc(ccc2O)CC(C(=O)O)NC(=O)C(C)NC1=O (SlyP installs C-C biaryl crosslink between Tyr-Tyr) [intermediate]
  reaction SMARTS: [#6:1]-[#16:2]-[#6:3]-[#6:4]-[#6:5](-[#6:7](-[#7:9]-[#6:10](-[#6:18](-[#7:20]-[#6:21](-[#6:30](-[#7:32]-[#6:33](-[#6:35](-[#7:37]-[#6:38](-[#6:47](-[#8:49])=[#8:48])-[#6:39]-[#6:40]1:[#6:46]:[#6:45]:[#6:43](-[#8:44]):[#6:42]:[#6:41]:1)=[#8:36])-[#6:34])=[#8:31])-[#6:22]-[#6:23]1:[#6:29]:[#6:28]:[#6:26](-[#8:27]):[#6:25]:[#6:24]:1)=[#8:19])-[#6:11]-[#6:12]-[#6:13]-[#7:14]-[#6:15](-[#7:17])=[#7:16])=[#8:8])-[#7:6]>>[#6:1]-[#16:2]-[#6:3]-[#6:4]-[#6:5](-[#6:7](-[#7:9]-[#6:10](-[#6:18](-[#7:20]-[#6:21]1-[#6:30](-[#7:32]-[#6:33](-[#6:35](-[#7:37]-[#6:38](-[#6:47](-[#8:49])=[#8:48])-[#6:39]-[#6:40]2:[#6:41]:[#6:42](-[#6:25]3:[#6:26](:[#6:28]:[#6:29]:[#6:23](:[#6:24]:3)-[#6:22]-1)-[#8:27]):[#6:43](-[#8:44]):[#6:45]:[#6:46]:2)=[#8:36])-[#6:34])=[#8:31])=[#8:19])-[#6:11]-[#6:12]-[#6:13]-[#7:14]-[#6:15](-[#7:17])=[#7:16])=[#8:8])-[#7:6]
  evidence: Heterologous expression; doi:10.1021/jacs.3c07416

References: doi:10.1021/jacs.3c07416